MNXR185042: reaction in the MetaNetX namespace

Reaction: 4alpha-methyl-5alpha-ergosta-8,14,24(28)-trien-3beta-ol (MNXM2619) + formate (MNXM39) + Flavin (MNXM729101) + H2O (WATER) = Reduced flavin (MNXM728242) + O2 (MNXM735438) + 30-oxoobtusifoliol (MNXM819104)
Not balanced or not checked.
Compounds:
- 4alpha-methyl-5alpha-ergosta-8,14,24(28)-trien-3beta-ol (MNXM2619; chebi:30109), C29H46O, charge 0, SMILES C=C(CC[C@@H](C)[C@H]1CC=C2C3=C(CC[C@@]21C)[C@@]1(C)CC[C@H](O)[C@@H](C)[C@@H]1CC3)C(C)C
- formate (MNXM39; chebi:15740), CHO2, charge -1, SMILES [H]C(=O)[O-]
- Flavin (MNXM729101; seedM:cpd11630), C12H9N4O2*, charge 0, SMILES [*]N1C2=CC(C)=C(C)C=C2N=C2C(=O)NC(=O)N=C21
- H2O (WATER; mnx:WATER), H2O, charge 0, SMILES [H]O[H]
- Reduced flavin (MNXM728242; seedM:cpd21035), C12H11N4O2*, charge 0, SMILES [*]N1C2=CC(C)=C(C)C=C2NC2C(=O)NC(=O)N=C21
- O2 (MNXM735438; chebi:15379), O2, charge 0, SMILES O=O
- 30-oxoobtusifoliol (MNXM819104; metacycM:CPD-21439), C30H48O2, charge 0, SMILES C=C(CC[C@@H](C)[C@H]1CC[C@@]2(C=O)C3=C(CC[C@]12C)[C@@]1(C)CC[C@H](O)[C@@H](C)[C@@H]1CC3)C(C)C

The same reaction in each source database:
- ModelSEED rxn43249: O2 + Reduced flavin + 30-oxoobtusifoliol = H2O + Formate + 2 H+ + delta8,14 -Sterol + Flavin
